One subsystem of Curated model of A. baumannii AB0057 (BioModels MODEL2406250011), a genome-scale metabolic model of Acinetobacter baumannii AB0057: 11 reactions and 8 genes.

- 5-amino-1-(5-phospho-D-ribosyl)imidazole + H2O => 4-Amino-5-hydroxymethyl-2-methylpyrimidine + glycolaldehyde + 0.5 O2 + phosphate in the cytoplasm. 4 amino 5 hydroxymethyl 2 methylpyrimidine synthetase, encoded by g.1744.peg.2368.
- 4-Amino-5-hydroxymethyl-2-methylpyrimidine + ATP => 4-Amino-2-methyl-5-phosphomethylpyrimidine + ADP + H+ in the cytoplasm. Hydroxymethylpyrimidine kinase (ATP) (EC 2.7.1.49), encoded by 480119.5.peg.853.
- 4-Amino-2-methyl-5-phosphomethylpyrimidine + ATP => 2-Methyl-4-amino-5-hydroxymethylpyrimidine diphosphate + ADP in the cytoplasm. Phosphomethylpyrimidine kinase (EC 2.7.4.7), encoded by 480119.5.peg.853.
- 2-Methyl-4-amino-5-hydroxymethylpyrimidine diphosphate + 4-Methyl-5-(2-phosphoethyl)-thiazole + H+ => Diphosphate + Thiamin monophosphate in the cytoplasm. Thiamine-phosphate diphosphorylase (EC 2.5.1.3), encoded by 480119.5.peg.2794.
- ATP + Thiamin monophosphate => ADP + Thiamine diphosphate in the cytoplasm. Thiamine-phosphate kinase (EC 2.7.4.16), encoded by g.1744.peg.2884.
- 5-amino-1-(5-phospho-D-ribosyl)imidazole + H2O + NAD+ => 4-Amino-2-methyl-5-phosphomethylpyrimidine + 2 Formate + 3 H+ + NADH in the cytoplasm. 4-amino-2-methyl-5-phosphomethylpyrimidine synthetase, encoded by 480119.5.peg.338.
- Glycine + O2 => Hydrogen peroxide + Iminoglycine in the cytoplasm. Glycine oxidase (EC 1.4.3.19), encoded by g.1744.peg.3375.
- Glycine + H2O + O2 => glyoxylate + Hydrogen peroxide + Ammonium in the cytoplasm. GLYO1, encoded by g.1744.peg.3375.
- 4-Methyl-5-(2-hydroxyethyl)-thiazole + ATP => 4-Methyl-5-(2-phosphoethyl)-thiazole + ADP + H+ in the cytoplasm. Hydroxyethylthiazole kinase (EC 2.7.1.50), encoded by g.1744.peg.1626.
- ATP + L-cysteine + 1-deoxy-D-xylulose 5-phosphate + L-tyrosine => 4-Hydroxy-benzyl alcohol + 4-Methyl-5-(2-phosphoethyl)-thiazole + L-alanine + AMP + CO2 + H2O + H+ + Diphosphate in the cytoplasm. Thiazole phosphate synthesis, encoded by 480119.5.peg.2534.
- ATP + Thiamin => AMP + H+ + Thiamine diphosphate in the cytoplasm. Thiamine diphosphokinase (EC 2.7.6.2), encoded by unknown gene.

Genes: g.1744.peg.2368, 480119.5.peg.338, g.1744.peg.3375, g.1744.peg.1626, 480119.5.peg.853, 480119.5.peg.2534, g.1744.peg.2884, 480119.5.peg.2794

Subsystem: Thiamine metabolism